Corynebacterium tuberculostearicum strain DSM 44922 (BioModels MODEL2407310001): Novobiocin biosynthesis
Organism: Corynebacterium tuberculostearicum
2 reactions and 3 genes.
The model assigns no subsystems; reactions are grouped by the KEGG pathway of their KEGG reaction, so a group may be only a fragment of its pathway.

- Nicotinamide adenine dinucleotide + Prephenate => 3-(4-Hydroxyphenyl)pyruvate + CO2 + Nicotinamide adenine dinucleotide - reduced in the cytosol. Prephenate dehydrogenase (EC 1.3.1.12), encoded by WP_179387268.1.
- 2-Oxoglutarate + L-Tyrosine <=> 3-(4-Hydroxyphenyl)pyruvate + L-Glutamate in the cytosol. Tyrosine transaminase (EC 2.6.1.1, 2.6.1.5, 2.6.1.57, 2.6.1.9), encoded by WP_179387070.1 or WP_179387426.1.

Genes: WP_179387268.1, WP_179387070.1, WP_179387426.1